MNXR134250: 2-Chlorobenzoate,NADH:oxygen oxidoreductase (1,2-hydroxylating,

Reaction: NADH (MNXM10) + 2-chlorobenzoate (MNXM3458) + O2 (MNXM735438) = CO2 (MNXM13) + catechol (MNXM731896) + NAD(+) (MNXM8)
Not balanced or not checked.
Compounds:
- NADH (MNXM10; chebi:57945), C21H27N7O14P2, charge -2, SMILES NC(=O)C1=CN([C@@H]2O[C@H](COP(=O)([O-])OP(=O)([O-])OC[C@H]3O[C@@H](N4C=NC5=C4N=CN=C5N)[C@H](O)[C@@H]3O)[C@@H](O)[C@H]2O)C=CC1
- 2-chlorobenzoate (MNXM3458; chebi:28303), C7H4ClO2, charge -1, SMILES O=C([O-])C1=C(Cl)C=CC=C1
- O2 (MNXM735438; chebi:15379), O2, charge 0, SMILES O=O
- CO2 (MNXM13; chebi:16526), CO2, charge 0, SMILES O=C=O
- catechol (MNXM731896; chebi:18135), C6H6O2, charge 0, SMILES OC1=CC=CC=C1O
- NAD(+) (MNXM8; chebi:57540), C21H26N7O14P2, charge -1, SMILES NC(=O)C1=CC=C[N+]([C@@H]2O[C@H](COP(=O)([O-])OP(=O)([O-])OC[C@H]3O[C@@H](N4C=NC5=C4N=CN=C5N)[C@H](O)[C@@H]3O)[C@@H](O)[C@H]2O)=C1
EC numbers: 1.14.12.13 (2-halobenzoate 1,2-dioxygenase)

The same reaction in each source database:
- ModelSEED rxn00761 (2-Chlorobenzoate,NADH:oxygen oxidoreductase (1,2-hydroxylating,; dechlorinating, decarboxylating)): NADH + O2 + 2-Chlorobenzoate = NAD + CO2 + Catechol
